COP9 signalosome complex subunit 11
KEGG ortholog K24367
Symbol: PCI8, CSN11

## Functional classification
* KEGG Orthology (KO) > Brite Hierarchies > Protein families: genetic information processing > Ubiquitin system
* Ubiquitin system > Deubiquitinating enzyme (DUB) > UBL-specific proteases (ULPs) > COP9 signalosome (CSN) complex

## Genes in model organisms
* Saccharomyces cerevisiae (budding yeast): PCI8

## References
* Shalev A et al. Saccharomyces cerevisiae protein Pci8p and human protein eIF3e/Int-6 interact with the eIF3 core complex by binding to cognate eIF3b subunits. J Biol Chem 276:34948-57 (2001) PMID:11457827
